MNXR151394: UDP-L-arabinose 4-epimerase

Reaction: UDP-beta-L-arabinopyranose = UDP-alpha-D-xylose
Mass and charge balanced.
Compounds:
- UDP-beta-L-arabinopyranose (MNXM1108369; chebi:61457), C14H20N2O16P2, charge -2, SMILES O=C1C=CN([C@@H]2O[C@H](COP(=O)([O-])OP(=O)([O-])O[C@H]3OC[C@H](O)[C@H](O)[C@H]3O)[C@@H](O)[C@H]2O)C(=O)N1
- UDP-alpha-D-xylose (MNXM1363954; chebi:57632), C14H20N2O16P2, charge -2, SMILES O=C1C=CN([C@@H]2O[C@H](COP(=O)([O-])OP(=O)([O-])O[C@H]3OC[C@@H](O)[C@H](O)[C@H]3O)[C@@H](O)[C@H]2O)C(=O)N1
EC numbers: 5.1.3.5 (UDP-arabinose 4-epimerase)

The same reaction in each source database:
- KEGG R01473 (UDP-L-arabinose 4-epimerase): UDP-L-arabinose <=> UDP-D-xylose
- MetaCyc UDP-ARABINOSE-4-EPIMERASE-RXN: UDP-beta-L-arabinopyranose <=> UDP-alpha-D-xylose
- Rhea 11320: UDP-beta-L-arabinopyranose = UDP-alpha-D-xylose
- SABIO-RK 8675: UDP-L-arabinose = UDP-D-xylose
- ModelSEED rxn01075 (UDP-L-arabinose 4-epimerase; R01473; UDP arabinose epimerase; UDP-D-xylose 4-epimerase; UDP-arabinose 4-epimerase; uridine 5'-diphosphate-D-xylose 4-epimerase; uridine diphosphoarabinose epimerase): UDP-L-arabinose = UDP-xylose
- ModelSEED rxn27405 (UDP-D-xylose 4-epimerase; UDP arabinose epimerase; UDP-ARABINOSE-4-EPIMERASE-RXN.c; UDP-L-arabinose 4-epimerase; UDP-arabinose 4-epimerase; uridine 5'-diphosphate-D-xylose 4-epimerase; uridine diphosphoarabinose epimerase): UDP-L-ARABINOSE = UDP-xylose
- ModelSEED rxn27406 (UDP-D-xylose 4-epimerase; UDP arabinose epimerase; UDP-ARABINOSE-4-EPIMERASE-RXN.g; UDP-L-arabinose 4-epimerase; UDP-arabinose 4-epimerase; uridine 5'-diphosphate-D-xylose 4-epimerase; uridine diphosphoarabinose epimerase): UDP-L-ARABINOSE = UDP-xylose
- ModelSEED rxn32569 (UDP-D-xylose 4-epimerase; UDP arabinose epimerase; UDP-ARABINOSE-4-EPIMERASE-RXN.g.metaexp.CPD-12513; UDP-L-arabinose 4-epimerase; UDP-arabinose 4-epimerase; uridine 5'-diphosphate-D-xylose 4-epimerase; uridine diphosphoarabinose epimerase): UDP-L-arabinose = UDP-xylose
